# KLK7
Organism: Homo sapiens

Complexes listed under this subunit:
1. KLK7 x2 [PDB; PDB:6shh, PDB:6y4s, PDB:6sju, PDB:6shi, PDB:2qxg, PDB:3bsq]